anguibactin biosynthesis

8 reactions in ModelSEED biochemistry, ordered through shared intermediates.

1. ATP:2,3-dihydroxybenzoate adenylyltransferase (rxn01093): ATP + H+ + 2,3-Dihydroxybenzoate <=> PPi + (2,3-Dihydroxybenzoyl)adenylate. EC 2.7.7.58
2. unnamed reaction (rxn45500): (2,3-Dihydroxybenzoyl)adenylate + ACP <=> AMP + 2 H+ + 2,3-dihydroxybenzoate-VibB
3. unnamed reaction (rxn48560): 2,3-dihydroxybenzoate-VibB + CPD-12087 <=> ACP + DHB-cysteinyl-Cysteinyl-Carrier-Proteins
4. unnamed reaction (rxn40629): DHB-cysteinyl-Cysteinyl-Carrier-Proteins <=> H2O + DHB-thiazolinyl-PCP. EC 3.13.1.-
5. unnamed reaction (rxn45653): N-hydroxyhistamine + DHB-thiazolinyl-PCP <=> ACP + anguibactin
6. RXN-11115.c (rxn21408): ATP + H+ + L-Cysteine => PPi + cysteine-AMP
7. unnamed reaction (rxn46070): ACP + cysteine-AMP <=> AMP + H+ + CPD-12087
8. unnamed reaction (rxn48121): NADPH + O2 + H+ + Histamine => H2O + NADP + N-hydroxyhistamine. EC 1.14.13.M66

Classes: Siderophore Biosynthesis; Secondary Metabolite Biosynthesis